GDP-alpha-D-mannose biosynthesis in Escherichia coli (strain K12)

Class: Nucleotide-sugar biosynthesis

Sub-pathway: alpha-D-mannose 1-phosphate from D-fructose 6-phosphate
Step 2 of 2: Phosphomannomutase, gene manB (b2048), UniProt P24175, EC 5.4.2.8
  alpha-D-mannose 1-phosphate = D-mannose 6-phosphate [RHEA:11140]
  Cofactors: Mg(2+)

Sub-pathway: GDP-alpha-D-mannose from alpha-D-mannose 1-phosphate (GTP route)
Step 1 of 1: Mannose-1-phosphate guanylyltransferase, gene manC (b2049), UniProt P24174, EC 2.7.7.13
  alpha-D-mannose 1-phosphate + GTP + H(+) = GDP-alpha-D-mannose + diphosphate [RHEA:15229]
  Function: Involved in the biosynthesis of the capsular polysaccharide colanic acid.
